Curated chemical-gene interactions, Comparative Toxicogenomics Database
Organism: Rattus norvegicus

The compound results in increased expression of mRNA:
- Acaa1a, Acaa1b, Acox1, Adh1c, Clu, Cox4i1, Ehhadh, Fabp1, Mt1a, Prkcb, Rps9, Tp53 (PMID 19234235)

The compound results in increased activity of protein:
- Crat, G6pd (PMID 3421940)

The compound results in decreased activity of protein:
- Cpt1a (PMID 32738331)

The compound results in decreased expression of mRNA:
- Hpx (PMID 19234235)

Interactions in context:
- [the compound results in decreased activity of CPT1A protein] which results in increased susceptibility to Palmitates (PMID 21209018)
- the compound inhibits the reaction [Bezafibrate results in increased activity of CRAT protein] (PMID 3421940)
- Bezafibrate inhibits the reaction [the compound results in increased activity of G6PD protein] (PMID 3421940)

Effects on cell and tissue processes:
- the compound inhibits the reaction [Bile Acids and Salts analog inhibits the reaction [Oleic Acid results in increased positive regulation of cell population proliferation]], in Liver, Hepatocytes, Cells, Cultured (PMID 32738331)
- the compound inhibits the reaction [Bile Acids and Salts analog results in increased positive regulation of cell population proliferation], in Hepatocytes, Cells, Cultured (PMID 32738331)
- the compound inhibits the reaction [Sodium Selenite results in increased reactive oxygen species metabolic process], in Liver (PMID 24140496)

Compound: etomoxir (MeSH C054207)
